Curated chemical-gene interactions, Comparative Toxicogenomics Database
Organism: Rattus norvegicus

The compound results in decreased expression of protein:
- Tac1 (PMID 8955926)

Effects on cell and tissue processes:
- the compound inhibits the reaction [Epinephrine results in increased regulation of blood pressure], in Cardiovascular System (PMID 6244040)
- the compound inhibits the reaction [Tyramine results in increased regulation of blood pressure], in Cardiovascular System (PMID 6244040)
- the compound promotes the reaction [Norepinephrine results in increased regulation of heart rate], in Cardiovascular System (PMID 6244040)

Compound: Mianserin (MeSH D008803)
